MNXR142735: DM 56iqcrbxlt

Reaction: indole-5,6-quinone-2-carboxylate [side 1] = indole-5,6-quinone-2-carboxylate [side 2]
Mass and charge balanced. Transport between compartments.

The same reaction in each source database:
- BiGG DM_56iqcrbxlt_c (DM 56iqcrbxlt): 5,6-Indolequinone-2-carboxylic acid [model boundary] = 5,6-Indolequinone-2-carboxylic acid [cytosol]
- BiGG DM_CE1562_c (DM CE1562): 5,6-indolequinone-2-carboxylate [model boundary] = 5,6-indolequinone-2-carboxylate [cytosol]
